Isoflavones and their competing metabolic pathways
Multiplex CRISPR/Cas9‐mediated metabolic engineering increases soya bean isoflavone content and resistance to soya bean mosaic virus. Peipei Zhang, et al. Plant Biotechnol J. 2020 Jun;18(6):1384-1395. PMC7206993, Figure 4

Schematic diagram of isoflavones and their competing metabolic pathways. The green box represents flavonol and anthocyanin metabolic pathway compounds. The yellow box represents flavone metabolic pathway compounds, and the purple box represents isoflavone metabolic pathway compounds. Blue text represents a significant decrease in the substance, and red text represents a significant increase in the substance. Gray text indicates that the substance was not detected. Multiple arrows in sequence represent omitted metabolites.

Candidate Homo sapiens genes, from OCR of the figure and alias matching: LYST, CHRDL1
